# (GlcNAc)2 (Man)3 (Xyl)1 (Asn)1
KEGG glycan G10660

Properties
  Mass: 1024.9 (Asn)
  Composition: (GlcNAc)2 (Man)3 (Xyl)1 (Asn)1

Cross-references
  CCSD
  :
  1205
  5807
  5888
  7510
  12130
  GlyTouCan:
  G57449OF
  JCGGDB:
  JCGG-STR022921
